small nucleolar RNA SNORD6
KEGG ortholog K27199
Symbol: SNORD6

## Functional classification
KEGG Orthology (KO) > Brite Hierarchies > Protein families: genetic information processing > Ribosome biogenesis
KEGG Orthology (KO) > Brite Hierarchies > RNA family > Non-coding RNAs
Ribosome biogenesis > Related small nucleolar RNAs > Box C/D snoRNAs > SnoRNAs act as guides for 2'-O-ribose methylation
Non-coding RNAs > Small nucleolar RNA

## Genes in model organisms
Homo sapiens (human): 124906345, SNORD6
Mus musculus (house mouse): Gm24357
Rattus norvegicus (rat): Snord6

## References
Dieci G et al. Eukaryotic snoRNAs: a paradigm for gene expression flexibility. Genomics 94:83-8 (2009) PMID:19446021
